acyl-CoA:2-acyl-sn-glycerol-3-phosphate O-acyltransferase
KEGG reaction R02242

Equation:
Acyl-CoA + 2-Acyl-sn-glycerol 3-phosphate <=> CoA + Phosphatidate

Compounds:
  CoA (C00010, C21H36N7O16P3S)
  Acyl-CoA (C00040, C22H35N7O17P3SR)
  Phosphatidate (C00416, C5H7O8PR2)
  2-Acyl-sn-glycerol 3-phosphate (C03974, C4H8O7PR)

Substrate-product pairs:
  CoA / Acyl-CoA (RC00004)
  Phosphatidate / 2-Acyl-sn-glycerol 3-phosphate (RC00041)

Pathways:
  Glycerophospholipid metabolism (map00564)
  Biosynthesis of secondary metabolites (map01110)

Enzymes:
  2-acylglycerol-3-phosphate O-acyltransferase (EC 2.3.1.52)

Cross-references:
  RHEA: 14236
